LILRB1
Organism: Homo sapiens
Identifier: Q8NHL6
Protein name: Leukocyte immunoglobulin-like receptor subfamily B member 1

Regulation collected from pathway and interaction resources:
1. HLA-G (HLA class I histocompatibility antigen, alpha chain G) activates LILRB1 [CellChatDB, CellPhoneDB, CellTalkDB, Fantom5, HINT, HPMR, HPRD, ICELLNET, IntAct, Ramilowski2015, SIGNOR, SPIKE, STRING, Wang, connectomeDB2020, iTALK; PMID 28484462, 12853576, 12874224, 15718280, 9933109, 16455647, 24018270, 31273318, 31694909, 17056715, 19841038, 19583775, 16189514]
2. HLA-A (HLA class I histocompatibility antigen, A alpha chain) acts on LILRB1 [CellTalkDB, Cellinker, Fantom5, HINT, HPRD, ICELLNET, InnateDB, Ramilowski2015, SPIKE, STRING, connectomeDB2020, iTALK; PMID 12897781, 12853576, 19124746, 24018270, 27649529, 28903331, 30365927, 9285411, 9382880, 16189514]
3. B2M (Beta-2-microglobulin) acts on LILRB1 [CellTalkDB, Fantom5, HINT, HPRD, Ramilowski2015, SPIKE, STRING, connectomeDB2020, iTALK; PMID 12897781, 18632577, 28636952, 28903331, 30365927, 31273318, 31694909, 16189514]
4. HLA-B (HLA class I histocompatibility antigen, B alpha chain) acts on LILRB1 [CellTalkDB, Cellinker, Fantom5, HINT, HPRD, ICELLNET, Ramilowski2015, SPIKE, connectomeDB2020, iTALK; PMID 12853576, 24018270, 27649529, 9285411, 9382880, 16189514]
5. HLA-F (HLA class I histocompatibility antigen, alpha chain F) acts on LILRB1 [CellChatDB, CellPhoneDB, HINT, HPRD, ICELLNET, LRdb, SPIKE, connectomeDB2020; PMID 28484462, 11169396, 28636952, 9285411, 9382880, 16189514]
6. HLA-C (HLA class I histocompatibility antigen, C alpha chain) acts on LILRB1 [CellTalkDB, Cellinker, Fantom5, HINT, HPRD, ICELLNET, Ramilowski2015, SPIKE, connectomeDB2020, iTALK; PMID 12853576, 24018270, 9285411, 9382880, 16189514]
7. BTNL8 (Butyrophilin-like protein 8) acts on LILRB1 [Cellinker, Wojtowicz2020; PMID 32822567]
8. FLT4 (Vascular endothelial growth factor receptor 3) acts on LILRB1 [Cellinker; PMID 32589946]
9. IL6R (Interleukin-6 receptor subunit alpha) acts on LILRB1 [Cellinker; PMID 32589946]
10. INS (Insulin) acts on LILRB1 [CellTalkDB; PMID 32103204]
11. MARCHF9 (E3 ubiquitin-protein ligase MARCHF9) inhibits LILRB1 [SIGNOR; PMID 19457934]
12. TRERF1 (Transcriptional-regulating factor 1) represses transcription of LILRB1 [TRRUST, DoRothEA confidence D; PMID 18652845]

Intercellular roles and location: adhesion, cell adhesion, cell surface, extracellular, intracellular, ligand, plasma membrane, plasma membrane transmembrane, receptor, secreted, transmembrane